Organism: Homo sapiens
Source: CollecTRI2 (part 1 of 2)
Regulator class: transcription cofactor
Content: signed links from curated resources and from text mining of abstracts (ExTRI2); counts in brackets are statements of an increase or a decrease

Activated targets (405):
- ABCB1 (ATP binding cassette subfamily B member 1): ExTRI2 (5 up, 0 down); PMID 25968898, 20037778, 17452336
- ABCB6: ExTRI2; PMID 37913733
- ACTA2: ExTRI2 (2 up, 0 down); PMID 32759223, 32516943
- ACTG2: ExTRI2; PMID 27787561
- ADGRB1: ExTRI2; PMID 31582835
- AGXT: ExTRI2; PMID 12169688
- AKT1: ExTRI2 (3 up, 0 down); PMID 31660072, 29530069, 32398948
- ALAS1: ExTRI2; PMID 12433930
- ALB: ExTRI2 (5 up, 0 down); PMID 15598887, 3422457
- ALDH1A1 (aldehyde dehydrogenase 1 family member A1): ExTRI2; PMID 33797754
- ALOX15: ExTRI2, TRRUST, SIGNOR (5 up, 0 down); PMID 12517954, 11509556, 35721535
- ALPP: ExTRI2 (3 up, 0 down); PMID 35565907, 22342728
- ANXA2: ExTRI2 (2 up, 0 down); PMID 38053379
- APEX1: ExTRI2 (3 up, 0 down); PMID 24416428, 22198154
- APOE: ExTRI2; PMID 11158331
- APP: ExTRI2 (2 up, 0 down); PMID 28855330, 15137909
- AQP5: ExTRI2; PMID 20490816
- AR: ExTRI2 (8 up, 2 down); PMID 19075001, 29786798, 15378487, 9822653, 10075656, 33705753, 36826464, 17111826 and 2 more
- ARG1: ExTRI2 (2 up, 0 down); PMID 37190036, 30943407
- ATF2: ExTRI2; PMID 9786917
- ATF4: ExTRI2 (3 up, 0 down); PMID 22790938, 34878824
- AURKA: ExTRI2; PMID 23966163, 29531224
- B2M: ExTRI2; PMID 11673530
- BACE1: ExTRI2; PMID 28855330
- BAX: ExTRI2; PMID 11928223
- BBC3: ExTRI2 (2 up, 0 down); PMID 24002658, 27452519, 36641751
- BCL2: ExTRI2 (3 up, 1 down); PMID 18440986, 15713621, 16982684, 29317678, 26247921, 11483246, 15647742, 17825790
- BCL2L11: ExTRI2 (5 up, 0 down); PMID 21164521, 24002658, 23579242, 38127284
- BCOR: ExTRI2; PMID 35596897
- BCORL1: ExTRI2; PMID 35596897
- BDKRB2: ExTRI2; PMID 10748162, 15632413
- BDNF: ExTRI2 (16 up, 0 down); PMID 24603592, 21149712, 27010597, 19033880, 29551561, 33192276, 15066262, 31915257 and 13 more
- BGLAP: ExTRI2 (2 up, 0 down); PMID 35565907, 22342728
- BIRC3: ExTRI2; PMID 22083956
- BIRC5: ExTRI2; PMID 32516943
- BMAL1: ExTRI2 (3 up, 0 down); PMID 20930143, 29217191, 26164627
- BNIP3L: ExTRI2; PMID 15607964
- BRCA1: ExTRI2, TRRUST (5 up, 1 down); PMID 23285190, 24586743, 23353771, 12437352
- BRCA2: ExTRI2; PMID 18765668, 19578754
- BTLA (B and T lymphocyte associated): ExTRI2; PMID 27903646
- BUB1B: ExTRI2; PMID 24825348
- CASP8AP2 (caspase 8 associated protein 2): ExTRI2; PMID 32945392
- CAT: ExTRI2 (2 up, 0 down); PMID 31601682, 10066817, 22209681, 23918648
- CCK: ExTRI2, TRRUST; PMID 15030385
- CCL20: ExTRI2 (2 up, 0 down); PMID 22319003, 32027380
- CCL26: ExTRI2 (2 up, 0 down); PMID 21325281
- CCL5 (C-C motif chemokine ligand 5): ExTRI2 (3 up, 1 down); PMID 35422816, 12603855, 17074812
- CCN4 (cellular communication network factor 4): ExTRI2; PMID 33394970
- CCNB1: ExTRI2 (3 up, 0 down); PMID 33299327, 33980911
- CCND1: ExTRI2 (3 up, 2 down); PMID 18378678, 29784880, 18509338, 33077976, 10567390, 26491150, 23636126, 20302655 and 3 more
- CCR7: ExTRI2; PMID 31072446
- CCT5: ExTRI2; PMID 37353110
- CD59 (CD59 molecule (CD59 blood group)): ExTRI2; PMID 24338025
- CD86: ExTRI2 (2 up, 0 down); PMID 15379986
- CDCP1 (CUB domain containing protein 1): ExTRI2 (3 up, 0 down); PMID 35513563
- CDH1: ExTRI2 (2 up, 1 down); PMID 24035280, 26819089, 27787561, 30181244, 33221996, 30401720
- CDK1: ExTRI2; PMID 33980911
- CDKN1A: ExTRI2, TRRUST (24 up, 2 down); PMID 15286705, 9070653, 11278547, 9843571, 12609999, 18381445, 9288775, 11585922 and 17 more
- CDKN1B (cyclin dependent kinase inhibitor 1B): ExTRI2; PMID 14998493, 19587222, 24853677
- CDKN2A: ExTRI2 (2 up, 0 down); PMID 21967847, 21896275
- CDKN2B: ExTRI2; PMID 9843571
- CEBPA: ExTRI2 (4 up, 0 down); PMID 12437922, 34619292, 11579200, 16440369
- CEBPD: ExTRI2; PMID 17471507, 12857754
- CGB5: ExTRI2; PMID 26503785
- CIITA: ExTRI2 (2 up, 0 down); PMID 12391222, 11046145
- CITED2: ExTRI2; PMID 18495890
- CLCF1: ExTRI2; PMID 27903646
- CLOCK: ExTRI2 (4 up, 0 down); PMID 20930143, 14645221, 31515273
- CNTF: ExTRI2 (3 up, 0 down); PMID 26399250, 23653362
- COL11A2: ExTRI2; PMID 16734381
- COL1A1: ExTRI2; PMID 32759223, 32516943
- COL1A2: ExTRI2 (3 up, 0 down); PMID 11134049, 10918613
- COL2A1: ExTRI2; PMID 12732631
- COMP: ExTRI2 (2 up, 0 down); PMID 17485346
- COX5B: ExTRI2; PMID 11118624
- CPT1A: ExTRI2; PMID 37803002
- CREB1: ExTRI2, TRRUST (21 up, 1 down); PMID 19564345, 18625910, 30628071, 27544482, 9786917, 11331617, 15375574, 12437352 and 14 more
- CRH: ExTRI2 (6 up, 1 down); PMID 26307012, 23768074, 30642670, 34584907
- CSF1: ExTRI2 (2 up, 0 down); PMID 16707491, 33431788
- CSF1R: ExTRI2; PMID 20418886
- CSF2: ExTRI2, TRRUST (2 up, 0 down); PMID 20439113, 11698053
- CSF3: ExTRI2; PMID 31836387
- CSK: ExTRI2; PMID 19874196
- CSN2: ExTRI2; PMID 12954634
- CTLA4: ExTRI2; PMID 29150430
- CTNNB1: ExTRI2 (4 up, 0 down); PMID 24748645, 33221996, 37682852, 28329675, 20660310, 23308088, 11973335
- CXCL10: ExTRI2 (2 up, 0 down); PMID 30382871, 34949827, 20833730
- CXCL12: ExTRI2; PMID 29217140
- CXCL5: ExTRI2; PMID 35283273
- CXCL8: ExTRI2 (10 up, 2 down); PMID 17932106, 29050320, 31346317, 12163591, 17920756, 18606645, 16116170, 26008221 and 5 more
- CXCL9: ExTRI2; PMID 12403783, 30382871
- CXCR4: ExTRI2 (3 up, 0 down); PMID 20460756, 30563937
- CYP11A1: ExTRI2 (3 up, 0 down); PMID 9468515, 11349124, 18511507
- CYP17A1: ExTRI2; PMID 20980388
- CYP24A1: ExTRI2 (3 up, 0 down); PMID 15601867, 36657729, 36183832
- CYP27B1: ExTRI2 (2 up, 0 down); PMID 37441497, 36657729, 36183832
- DBH: ExTRI2; PMID 14512028
- DBP: ExTRI2; PMID 10364202
- DCT: ExTRI2 (2 up, 0 down); PMID 15892717
- DCTN6: ExTRI2 (2 up, 0 down); PMID 19587222
- DDIT3 (DNA damage inducible transcript 3): ExTRI2; PMID 27612013
- DHFR (dihydrofolate reductase): ExTRI2 (4 up, 0 down); PMID 10336493
- DHRS4: ExTRI2; PMID 26864944
- DKK1: ExTRI2 (3 up, 0 down); PMID 20653953, 34803487
- DUX4: ExTRI2; PMID 34642317
- E2F1: ExTRI2 (4 up, 0 down); PMID 8932363, 8643650, 10675335
- EGR1: ExTRI2 (2 up, 1 down); PMID 9806899, 35855613, 27857998, 15225550
- EGR2: ExTRI2; PMID 19433445
- EGR3: ExTRI2; PMID 19433445
- ELF3: ExTRI2; PMID 15075319
- ENPP2: ExTRI2; PMID 37108194
- EPHB4 (EPH receptor B4): ExTRI2; PMID 19366806
- EPO: ExTRI2 (5 up, 1 down); PMID 25108527, 22807441, 8917528, 20368990
- ERBB2: ExTRI2 (3 up, 0 down); PMID 23720052, 12112028, 33827682
- EREG: ExTRI2 (3 up, 0 down); PMID 21191649, 11768608, 19351845, 12138084, 37043189, 24469058
- ERG: ExTRI2; PMID 22072553
- ERP29: ExTRI2 (2 up, 0 down); PMID 34572494
- ESR1: ExTRI2 (7 up, 1 down); PMID 8799122, 12138084, 12173048, 12732288, 11782371, 12714702
- ESR2: ExTRI2 (5 up, 1 down); PMID 20859991, 24932804, 17166829, 11358671
- ETS1 (ETS proto-oncogene 1, transcription factor): ExTRI2 (3 up, 0 down); PMID 9528793, 15572696
- ETS2: ExTRI2 (3 up, 0 down); PMID 15572696, 14722092
- ETV1 (ETS variant transcription factor 1): ExTRI2; PMID 27633918
- EXO1: ExTRI2; PMID 26004186
- EZH2: ExTRI2, TRRUST; PMID 25088689
- F7 (coagulation factor VII): ExTRI2; PMID 19996301
- FBL: ExTRI2; PMID 30540930
- FBXL19: ExTRI2; PMID 29522376
- FBXW7: ExTRI2; PMID 33431788
- FCGR1A: ExTRI2; PMID 12130529
- FCGRT: ExTRI2; PMID 18566411
- FERMT2: ExTRI2; PMID 30305648
- FH: ExTRI2 (2 up, 0 down); PMID 34572494
- FLT3: ExTRI2; PMID 22072553
- FOLH1: ExTRI2; PMID 24939622
- FOS: ExTRI2 (12 up, 1 down); PMID 18172855, 8941362, 8649857, 15066262, 9388250, 16785536, 22116937, 22114264 and 9 more
- FOSB: ExTRI2; PMID 16380431
- FOXM1: ExTRI2 (6 up, 0 down); PMID 33124191, 32319592, 15024056, 37598210
- FOXO1: ExTRI2 (2 up, 0 down); PMID 21487105, 29496617, 16076959
- FOXP3: ExTRI2; PMID 25154413
- FSCN1: ExTRI2; PMID 27787561
- FSHB (follicle stimulating hormone subunit beta): ExTRI2; PMID 18550775
- FTMT: ExTRI2; PMID 10066817
- FUT7: ExTRI2; PMID 12506041, 17075044
- G6PC1: ExTRI2 (2 up, 0 down); PMID 29496617, 22787137
- GADD45A (growth arrest and DNA damage inducible alpha): ExTRI2; PMID 28068431
- GATA1 (GATA binding protein 1): ExTRI2 (3 up, 0 down); PMID 9482838, 10207073, 11997509, 18246306
- GATA2: ExTRI2 (3 up, 0 down); PMID 18246306
- GATA4: ExTRI2; PMID 30269375, 25101666, 32042871, 29590644
- GCM1: ExTRI2 (3 up, 0 down); PMID 16166624, 21791615, 23580611
- GDF2: ExTRI2; PMID 35063533
- GDNF: ExTRI2 (2 up, 0 down); PMID 32183903
- GGT1: ExTRI2; PMID 33982587
- GHRH: ExTRI2; PMID 11731616
- GJA1: ExTRI2 (3 up, 0 down); PMID 16652385, 22564436, 26508620
- GNRH2: ExTRI2 (2 up, 0 down); PMID 18599546
- GREB1: ExTRI2; PMID 22608253
- GRIN2A (glutamate ionotropic receptor NMDA type subunit 2A): ExTRI2; PMID 30051352
- GRIN2B (glutamate ionotropic receptor NMDA type subunit 2B): ExTRI2 (2 up, 0 down); PMID 30051352, 19081374
- GRIP1: ExTRI2 (2 up, 0 down); PMID 15137909
- GSN: ExTRI2; PMID 24748101
- HAS2: ExTRI2; PMID 19416972
- HBB: ExTRI2 (4 up, 0 down); PMID 21609963, 11917012, 23519692, 22164220, 9707565, 16858401, 23607989, 18710946 and 1 more
- HCRT: ExTRI2; PMID 23625921
- HGF: ExTRI2; PMID 20852387
- HIF1A: ExTRI2 (2 up, 0 down); PMID 19880525, 12778114, 9887100
- HINFP: ExTRI2, TRRUST (2 up, 0 down); PMID 17826007
- HK2: ExTRI2; PMID 37681309
- HLA-G (major histocompatibility complex, class I, G): ExTRI2; PMID 12183445
- HMGA1: ExTRI2; PMID 31300541
- HMGB1: ExTRI2; PMID 19166815, 21571302
- HMGCR: ExTRI2, TFactS (2 up, 0 down); PMID 9651391
- HMGCS1: TFactS; PMID 9651391
- HMOX1 (heme oxygenase 1): ExTRI2 (2 up, 0 down); PMID 17313370, 30400002, 31601682, 28846111, 21443188
- HNF1A: ExTRI2; PMID 12384504
- HNF1B: ExTRI2; PMID 15509593
- HNF4A: ExTRI2 (2 up, 0 down); PMID 16980607, 22227283, 10085149, 35198763
- HOXA10: ExTRI2, TRRUST (2 up, 0 down); PMID 16849538
- HOXA9: ExTRI2, TRRUST (2 up, 0 down); PMID 16849538
- HOXB9: ExTRI2; PMID 27182052
- HOXD4: ExTRI2; PMID 15340071
- HSD3B1: ExTRI2; PMID 18511507
- HSPA1B: ExTRI2 (2 up, 0 down); PMID 32398948
- HSPA4: ExTRI2; PMID 25312646
- IARS1: ExTRI2; PMID 23896026
- IBSP: ExTRI2; PMID 16087680
- IFNA1: ExTRI2; PMID 24928046
- IFNA4: ExTRI2; PMID 16380379
- IFNB1: ExTRI2, NTNU Curated (18 up, 3 down); PMID 16954376, 18225953, 15964547, 9809067, 35273248, 35475668, 20660350, 10557281 and 15 more
- IFNG (interferon gamma): ExTRI2; PMID 11397944
- IGF1: ExTRI2; PMID 18193094
- IGF1R (insulin like growth factor 1 receptor): ExTRI2 (3 up, 0 down); PMID 35921893
- IGF2BP3: ExTRI2; PMID 36639675
- IGFBP1: ExTRI2; PMID 10973497
- IGKV2D-24: ExTRI2; PMID 16129691
- IL10: ExTRI2 (4 up, 0 down); PMID 18760861, 19564345, 33754020, 16835236, 35978505, 22336179, 23516971
- IL12RB1: ExTRI2; PMID 15345588
- IL13: ExTRI2; PMID 17166845
- IL16: ExTRI2 (2 up, 0 down); PMID 9990060
- IL18: ExTRI2; PMID 34773548
- IL1RN: ExTRI2; PMID 15147962
- IL21: ExTRI2; PMID 36447054, 30059018
- IL23A: ExTRI2; PMID 18587636
- IL2RA: ExTRI2; PMID 14660657
- IL4: ExTRI2, TRRUST (4 up, 0 down); PMID 10946277, 35978505, 11842291
- IL6: ExTRI2 (11 up, 1 down); PMID 10542243, 21209948, 17495236, 27667451, 20351184, 21670961, 28943877, 31836387 and 7 more
- INS: ExTRI2 (5 up, 0 down); PMID 21774670, 23927931, 9858593
- INSM1: ExTRI2, TRRUST, SIGNOR (5 up, 0 down); PMID 17300785
- IRF1: ExTRI2, TRRUST (5 up, 0 down); PMID 18497060, 15467738, 17016442, 10628751
- IRF4: ExTRI2; PMID 36456744, 26731516
- IRF7: ExTRI2; PMID 15664995
- ISG15: ExTRI2; PMID 12604599
- ISL1: ExTRI2; PMID 24610003
- ISYNA1: ExTRI2; PMID 30943407
- ITGB2: ExTRI2 (2 up, 0 down); PMID 21670961, 12485937
- ITGB6: ExTRI2; PMID 29274289
- IVL: ExTRI2 (5 up, 0 down); PMID 15025563, 26918372
- JMY: ExTRI2; PMID 29857553
- JUN: ExTRI2 (5 up, 0 down); PMID 8545107, 12437352, 10780480, 10542237, 10216070
- KDR: ExTRI2 (2 up, 0 down); PMID 10864920, 10864919
- KIT: ExTRI2; PMID 28442062, 27633918
- KLF4: ExTRI2; PMID 33190089
- KLF5: ExTRI2; PMID 12682370
- KLK3: ExTRI2; PMID 12376534, 12589022, 21047772, 15691881
- KRT14 (keratin 14): ExTRI2 (2 up, 0 down); PMID 11429405
- KRT16: ExTRI2 (3 up, 0 down); PMID 12954631, 16214953
- KRT20 (keratin 20): ExTRI2 (2 up, 0 down); PMID 31669559
- LAMA3: ExTRI2 (3 up, 0 down); PMID 16219677
- LAMC2: ExTRI2 (4 up, 0 down); PMID 29511340, 33658628
- LATS1: ExTRI2; PMID 35349706, 33945069
- LDLR: ExTRI2, TFactS (4 up, 0 down); PMID 9651391, 12562867
- LEP: ExTRI2; PMID 29018059
- LGALS4: ExTRI2 (5 up, 0 down); PMID 15464984, 14722092, 16862174, 7588605
- LINC-ROR: ExTRI2; PMID 32439866
- LINC00393: ExTRI2; PMID 33575113
- LINC00460 (long independently transcribed non-coding RNA 460): ExTRI2; PMID 28939763
- LMNA: ExTRI2; PMID 16904066
- LMO2: ExTRI2 (3 up, 0 down); PMID 22072553, 22615488
- LRRTM1: ExTRI2; PMID 25527504
- LRRTM2: ExTRI2; PMID 25527504
- MAF: ExTRI2 (2 up, 0 down); PMID 14521912, 11943779
- MAP1A: ExTRI2; PMID 22697792
- MAPK14: ExTRI2; PMID 11115608
- MAPK3: ExTRI2; PMID 16050810, 17400812
- MBD4: ExTRI2 (3 up, 0 down); PMID 37068447
- MEIS1: ExTRI2; PMID 16849538
- MGMT: ExTRI2; PMID 10942771, 26972001
- MIA: ExTRI2 (2 up, 0 down); PMID 15722556, 18438857
- MIMT1: ExTRI2; PMID 8654374
- MIR1246: ExTRI2; PMID 36165173
- MIR150: ExTRI2; PMID 26391398
- MIR223: ExTRI2; PMID 29442043
- MITF: ExTRI2 (2 up, 0 down); PMID 30266801
- MMP9: ExTRI2 (5 up, 2 down); PMID 15894584, 27787561, 31346317, 18443043, 15247301, 18028425, 35386439, 26980735
- MSH6: ExTRI2; PMID 26004186
- MST1: NTNU Curated (2 up, 0 down); PMID 9886825
- MSX1: ExTRI2; PMID 11115394
- MSX2: ExTRI2; PMID 22697792
- MUL1: ExTRI2; PMID 16319895
- MYB: ExTRI2 (7 up, 2 down); PMID 22072553, 10815807, 8654374, 8598284, 9765496, 12437352
- MYC: ExTRI2, NTNU Curated (15 up, 9 down); PMID 17287852, 18542060, 34353856, 15522869, 31223286, 28288979, 23908595, 35231103 and 17 more
- MYD88: ExTRI2; PMID 30157918
- MYOD1: ExTRI2 (4 up, 0 down); PMID 10944526, 36200826, 18222173, 30505323
- MYOF: ExTRI2; PMID 36827461
- NANOG: ExTRI2 (2 up, 0 down); PMID 22977234, 33190089
- NCF2: ExTRI2 (3 up, 0 down); PMID 10570299, 11483597
- NCOA6: ExTRI2; PMID 11158331
- NEFM: ExTRI2; PMID 8654374
- NEUROG3 (neurogenin 3): ExTRI2; PMID 12808085
- NFATC2: ExTRI2; PMID 15380363
- NFATC4: ExTRI2; PMID 11514544
- NFE2L2: ExTRI2 (4 up, 0 down); PMID 27488664, 30684890, 11683914, 22641035, 31914858
- NFKB1: ExTRI2 (2 up, 0 down); PMID 31660072
- NHEJ1: ExTRI2; PMID 29739874
- NORAD: ExTRI2; PMID 33462197
- NOS3: ExTRI2 (2 up, 0 down); PMID 19851832
- NOTCH1: ExTRI2; PMID 33971906, 20090754
- NPC1: ExTRI2; PMID 12554781
- NPEPPS: ExTRI2; PMID 22174411
- NPPA: ExTRI2; PMID 11705990
- NR1H3: ExTRI2; PMID 23000915
- NR3C1: ExTRI2 (3 up, 1 down); PMID 17475479, 9792627, 10528999, 16186500, 10935546
- NR4A2: ExTRI2 (3 up, 0 down); PMID 27036119, 22116937, 19406844
- NRF1: ExTRI2; PMID 21233487
- NUF2: ExTRI2; PMID 33608495
- ONECUT1: ExTRI2; PMID 16440369
- OPRM1: ExTRI2; PMID 14645671, 23485395
- OXT: ExTRI2; PMID 24932804
- PAGR1: ExTRI2; PMID 23297421
- PAH: ExTRI2; PMID 35675437
- PARK7: ExTRI2; PMID 36902085
- PARP1: ExTRI2; PMID 10574992, 16204234
- PCK2: ExTRI2, TRRUST (5 up, 1 down); PMID 10085123, 11997389, 12070172, 15907483, 10913132, 11522779, 32215330
- PCNA: ExTRI2 (5 up, 0 down); PMID 9651310, 9114015, 12947108, 9445010, 10336433
- PDK4: ExTRI2; PMID 22697792
- PER1: ExTRI2; PMID 34741086
- PGR: ExTRI2 (2 up, 0 down); PMID 15743834, 17244199, 8799122
- PHLPP1: ExTRI2; PMID 28322791
- PIK3R1: ExTRI2 (2 up, 0 down); PMID 31660072
- PKHD1: ExTRI2; PMID 15647252
- PKLR: ExTRI2 (2 up, 1 down); PMID 19406844, 19631660
- PLA2G4A (phospholipase A2 group IVA): ExTRI2; PMID 24101387
- PMAIP1: ExTRI2; PMID 24002658
- PMS1 (PMS1 homolog 1, mismatch repair system component): ExTRI2; PMID 26004186
- POLD2: ExTRI2; PMID 26004186
- POLI: ExTRI2; PMID 11106745
- POU1F1: ExTRI2; PMID 9751061, 25691665, 10097092
- POU5F1: ExTRI2; PMID 33190089
- PPARA: ExTRI2, TRRUST; PMID 10542237, 26725438
- PPARG: ExTRI2 (7 up, 1 down); PMID 11884404, 34619292, 30307152, 32516943, 22342728
- PPARGC1A: ExTRI2 (2 up, 0 down); PMID 16908541, 36636166, 31655022
- PPL: ExTRI2; PMID 19583808
- PPP3CA: ExTRI2 (2 up, 0 down); PMID 31118064, 19542562
- PRDX6: ExTRI2; PMID 18172866
- PRKCD: ExTRI2 (2 up, 0 down); PMID 21467032, 25342743
- PRL: ExTRI2 (10 up, 0 down); PMID 11266512, 9973256, 9756906, 10406465, 11416037, 17933456, 16216912, 16849538
- PRLR: ExTRI2; PMID 11266513, 20962278
- PROM1: ExTRI2 (5 up, 0 down); PMID 29530069, 33797754
- PRSS12: ExTRI2; PMID 24145027
- PSG5: ExTRI2 (2 up, 0 down); PMID 23418492
- PSMC5: TRRUST; PMID 22771340
- PSMD10: ExTRI2 (3 up, 0 down); PMID 25294684
- PTEN: ExTRI2; PMID 25216078, 28855544
- PTGS2: ExTRI2, TRRUST (10 up, 2 down); PMID 11278336, 24603592, 16888365, 11980644, 14630807, 16195339, 24742714, 30642670 and 6 more
- PTH: ExTRI2; PMID 36183832
- RAB25 (RAB25, member RAS oncogene family): ExTRI2; PMID 21075212
- RAB31: ExTRI2; PMID 23538857
- RAD51: ExTRI2, TRRUST (3 up, 0 down); PMID 23285190, 26972001
- RARB: ExTRI2; PMID 12392082
- RBCK1: ExTRI2 (2 up, 0 down); PMID 15833741
- RBP2: ExTRI2; PMID 17692466
- RELA: ExTRI2 (3 up, 1 down); PMID 11259436, 10542237, 10935546, 9890939
- REN: ExTRI2 (2 up, 0 down); PMID 26552350
- RET: ExTRI2; PMID 16849538
- RGS4: ExTRI2; PMID 26670081, 21367864
- RORA: ExTRI2; PMID 29217191
- RPL29: ExTRI2; PMID 33705753
- RPL36: ExTRI2 (2 up, 0 down); PMID 33705753, 34625063
- RUNX1: ExTRI2 (2 up, 0 down); PMID 16613851, 16917507
- RUNX2: ExTRI2 (3 up, 0 down); PMID 35565907, 22133875, 22342728
- RXRA: ExTRI2; PMID 15273724

Regulator: CREBBP (CREB binding lysine acetyltransferase)
